WDR5 (Homo sapiens): relations recorded in PhosphoSitePlus

WDR5 has its phosphorylation controlled by PASK [PMID 31072927].